Curated chemical-gene interactions, Comparative Toxicogenomics Database
Organism: Homo sapiens

The compound results in decreased activity of protein:
- HNMT (PMID 12921242)

Effects on cell and tissue processes:
- the compound results in increased histamine secretion mediated by immunoglobulin, in Mast Cells (PMID 12921242)
- the compound results in increased histamine secretion mediated by immunoglobulin, in Blood Cells (PMID 12921242)

Compound: Caspofungin (MeSH D000077336)
